MNXR97390: Dehydrodolichyl diphosphate synthase 1

Reaction: 16 diphosphate + Dehydrodolichol diphosphate = farnesyl diphosphate + 16 isopentenyl diphosphate
Not balanced or not checked.
Compounds:
- diphosphate (MNXM11; chebi:33019), HO7P2, charge -3, SMILES [H]OP(=O)([O-])OP(=O)([O-])[O-]
- Dehydrodolichol diphosphate (MNXM148196; biggM:dedoldp)
- farnesyl diphosphate (MNXM1363834; chebi:50277), C15H28O7P2, charge 0, SMILES CC(C)=CCCC(C)=CCCC(C)=CCOP(=O)(O)OP(=O)(O)O
- isopentenyl diphosphate (MNXM83; chebi:128769), C5H9O7P2, charge -3, SMILES C=C(C)CCOP(=O)([O-])OP(=O)([O-])[O-]

The same reaction in each source database:
- BiGG DHDDS (Dehydrodolichyl diphosphate synthase 1): 16 Diphosphate + Dehydrodolichol diphosphate = Farnesyl diphosphate + 16 Isopentenyl diphosphate
